Pathway figure: PI3K-Akt signaling pathway
Paper: Jiang Tang Xiao Ke Granule Play an Anti-diabetic Role in Diabetic Mice Pancreatic Tissue by Regulating the mRNAs and MicroRNAs Associated with PI3K-Akt Signaling Pathway. Fang-Fang Mo, et al. Front Pharmacol. 2017;8:795. PMC5671979, F8
Text mining of the figure suggests these Homo sapiens genes: AKT2, AKT1, AKT3

Caption: PI3K-Akt signaling pathway. (A) Up and (B) Down, Orange marked nodes are associated with up-regulated or only whole dataset genes, yellow marked nodes are associated with down-regulated genes, green nodes have no significance.
